Predicted metabolic potential of hadal-derived fungus A
The HOG signal pathway contributes to survival strategies of the piezo-tolerant fungus Aspergillus sydowii DM1 in hadal sediments. Guangzhao Hu, et al. Appl Environ Microbiol. 2025 Sep;91(9). PMC12442359, F2

Predicted metabolic potential of hadal-derived fungus A. sydowii DM1 from genomic data. The arrows within the figure show the predicted pathway, and the dashed arrows represent the regulation of gene expression

Candidate Homo sapiens genes, from OCR of the figure and alias matching: GPI, CAT, PDC
